Increase, cell proliferation (hepatocytes) leads to Increase, hepatocellular adenomas and carcinomas
Key event relationship 2254, AOP-Wiki
Upstream event: Increase, cell proliferation (hepatocytes)
Downstream event: Increase, hepatocellular adenomas and carcinomas

Part of:
- PPARα activation leading to hepatocellular adenomas and carcinomas in rodents (AOP 37)